Type: chemical
Organism: Homo sapiens

Targets:
1. [this chemical] down-regulates WEE1 by chemical inhibition. Other, PMID 20068082

Regulator: 1-[6-(2-hydroxypropan-2-yl)-2-pyridinyl]-6-[4-(4-methyl-1-piperazinyl)anilino]-2-prop-2-enyl-3-pyrazolo[3,4-d]pyrimidinone
Identifier: CHEBI:91414